Reaction: CO2 (MNXM13) + stipitatate (MNXM92662) = stipitatonate (MNXM4109) + H2O (WATER)
Mass and charge balanced.

The same reaction in each source database:
- KEGG: Stipitatonate + H2O <=> Stipitatate + CO2
- MetaCyc: stipitatonate + H2O => stipitatate + CO2 + H+
- Rhea: stipitatonate + H2O = stipitatate + CO2
- ModelSEED: H2O + Stipitatonate = CO2 + Stipitatate

Names: stipitatonate carboxy-lyase (decyclizing); Stipitatonate carboxy-lyase (decyclizing); R03739; stipitatonate carboxy-lyase (decyclizing, stipitatate-forming); stipitatonate decarboxylase; STIPITATONATE-DECARBOXYLASE-RXN.c
EC numbers: 4.1.1.60 (stipitatonate decarboxylase)
Source identifiers: KEGG R03739, MetaCyc STIPITATONATE-DECARBOXYLASE-RXN, Rhea 13885, ModelSEED rxn02656, ModelSEED rxn06467
MetaNetX MNXR139223
